EC 3.2.1.209: endoplasmic reticulum Man9GlcNAc2 1,2-alpha-mannosidase (BRENDA) (part 2 of 2)

Protein in Saccharomyces cerevisiae: studied in [Ziegler 1991, Jelinek-Kelly 1988, Lipari 1994, Lipari 1999, Lipari 1996, Dole 1997]; MNS1 (P32906) [Romero 2000, Lobsanov 2002, Mulakala 2007, Mast 2006, Vallee 2000]
Natural substrates and products in Saccharomyces cerevisiae: Glc3Man9GlcNAc2 + H2O -> alpha-D-mannopyranose + ? (from oligosaccharide-lipid) [Ziegler 1991]; Man7GlcNAc2 + H2O -> alpha-D-mannopyranose + ? (from oligosaccharide-lipid, very low activity) [Ziegler 1991]; Man9GlcNAc2 + H2O -> Man5GlcNAc2 + Man6GlcNAc2 + Man7GlcNAc2 + Man8GlcNAc2 + alpha-D-mannopyranose (from thyroglobulin or oligosaccharide-lipid, trimming the substrate to Man8GlcNAc2, the substrate for oligosaccharide elongation; product: only alpha-(1-2)-linked terminal mannoses on the alpha-3-branch of the Man9GlcNAc precursor dispensable) [Ziegler 1991]; Man9GlcNAc + H2O -> Man8GlcNAc + alpha-D-mannopyranose (highly specific soluble catalytic domain of a larger membrane-bound form, does not act on synthetic substrates; product: releases only one specific mannopyranose residue) [Jelinek-Kelly 1988]; alpha-D-Man-(1->2)-alpha-D-Man-(1->2)-alpha-D-Man-(1->3)-[alpha-D-Man-(1->2)-alpha-D-Man-(1->3)-[alpha-D-Man-(1->2)-alpha-D-Man-(1->6)]-alpha-D-Man-(1->6)]-alpha-D-Man-(1->4)-beta-D-GlcNAc-(1->4)-beta-D-GlcNAc-N-Asn-[protein] + H2O -> alpha-D-Man-(1->2)-alpha-D-Man-(1->2)-alpha-D-Man-(1->3)-[alpha-D-Man-(1->3)-[alpha-D-Man-(1->2)-alpha-D-Man-(1->6)]-alpha-D-Man-(1->6)]-alpha-D-Man-(1->4)-beta-D-GlcNAc-(1->4)-beta-D-GlcNAc-N-Asn-[protein] + D-mannopyranose [Lipari 1994]; alpha-D-mannopyranosyl-(1,2)-alpha-D-mannopyranosyl-(1,2)-alpha-D-mannopyranosyl-(1,3)-[alpha-D-mannopyranosyl-(1,2)-alpha-D-mannopyranosyl-(1,3)-[alpha-D-mannopyranosyl-(1,2)-alpha-D-mannopyranosyl-(1,6)]-alpha-D-mannopyranosyl-(1,6)]-beta-D-mannopyranosyl-(1,4)-2-(acetylamino)-2-deoxy-beta-D-glucopyranosyl-(1,4)-2-(acetylamino)-2-deoxy-beta-D-glucopyranose + H2O -> alpha-D-mannopyranosyl-(1,2)-alpha-D-mannopyranosyl-(1,2)-alpha-D-mannopyranosyl-(1,3)-[alpha-D-mannopyranosyl-(1,3)-[alpha-D-mannopyranosyl-(1,2)-alpha-D-mannopyranosyl-(1,6)]-alpha-D-mannopyranosyl-(1,6)]-beta-D-mannopyranosyl-(1,4)-2-(acetylamino)-2-deoxy-beta-D-glucopyranosyl-(1,4)-2-(acetylamino)-2-deoxy-beta-D-glucopyranose + D-mannose [Mulakala 2007]
Substrates and products in Saccharomyces cerevisiae: Man9GlcNAc + H2O -> Man8GlcNAc + alpha-D-mannopyranose [Ziegler 1991]; p-nitrophenyl-alpha-D-mannopyranoside + H2O -> p-nitrophenol + alpha-D-mannopyranose [Ziegler 1991]; Manalpha(1-2)Manalpha(1-6)(Manalpha(1-2)Manalpha(1-3))Manalpha(1-6)Manalpha(1-2)Manalpha(1-2)Manalpha(1-3)Manbeta(1-4)GlcNAc + 4 H2O -> (Man)5GlcNAc + 4 D-mannose (mutant R273L; product: product of mutant R273L, product of wild type is Man8GlcNAc) [Romero 2000]; alpha-D-Man-(1->2)-alpha-D-Man-(1->2)-alpha-D-Man-(1->3)-[alpha-D-Man-(1->2)-alpha-D-Man-(1->3)-[alpha-D-Man-(1->2)-alpha-D-Man-(1->6)]-alpha-D-Man-(1->6)]-alpha-D-Man-(1->4)-beta-D-GlcNAc-(1->4)-beta-D-GlcNAc-N-Asn-[protein] + H2O -> alpha-D-Man-(1->2)-alpha-D-Man-(1->2)-alpha-D-Man-(1->3)-[alpha-D-Man-(1->3)-[alpha-D-Man-(1->2)-alpha-D-Man-(1->6)]-alpha-D-Man-(1->6)]-alpha-D-Man-(1->4)-beta-D-GlcNAc-(1->4)-beta-D-GlcNAc-N-Asn-[protein] + D-mannopyranose [Lipari 1996]; alpha-D-mannopyranosyl-(1,2)-alpha-D-mannopyranosyl-(1,2)-alpha-D-mannopyranosyl-(1,3)-[alpha-D-mannopyranosyl-(1,2)-alpha-D-mannopyranosyl-(1,3)-[alpha-D-mannopyranosyl-(1,2)-alpha-D-mannopyranosyl-(1,6)]-alpha-D-mannopyranosyl-(1,6)]-beta-D-mannopyranosyl-(1,4)-2-(acetylamino)-2-deoxy-beta-D-glucopyranosyl-(1,4)-2-(acetylamino)-2-deoxy-beta-D-glucopyranose + H2O -> alpha-D-mannopyranosyl-(1,2)-alpha-D-mannopyranosyl-(1,2)-alpha-D-mannopyranosyl-(1,3)-[alpha-D-mannopyranosyl-(1,3)-[alpha-D-mannopyranosyl-(1,2)-alpha-D-mannopyranosyl-(1,6)]-alpha-D-mannopyranosyl-(1,6)]-beta-D-mannopyranosyl-(1,4)-2-(acetylamino)-2-deoxy-beta-D-glucopyranosyl-(1,4)-2-(acetylamino)-2-deoxy-beta-D-glucopyranose + D-mannose [Mast 2006]
Metals and ions in Saccharomyces cerevisiae: Ca2+ (inhibition by EGTA can be 90% restored after addition of 0.1 mM) [Ziegler 1991]; Zn2+ (30% stimulation of the EGTA-inhibited enzyme at 0.1 mM) [Ziegler 1991]; Ca2+ (requirement, protects from thermal inactivation, Km value 0.5 mM) [Lipari 1999]; Ca2+ (the calcium ion binds to the carbonyl oxygen and the Ogamma of residue T525, and to four water molecules that are in turn hydrogen-bonded to one of the two carboxylate groups of residues E279, E435, E438 and E503) [Vallee 2000]
Inhibitors (-) in Saccharomyces cerevisiae: EDTA [Ziegler 1991]; EGTA (complete inhibition at 5 mM) [Ziegler 1991]; Co2+ [Jelinek-Kelly 1988]; EDTA (addition of Ca2+ reverses inhibitory effect) [Jelinek-Kelly 1988]; Mg2+ [Jelinek-Kelly 1988]; Mn2+ [Jelinek-Kelly 1988]; Zn2+ [Jelinek-Kelly 1988]; EDTA (Ca2+ restores) [Lipari 1994]; dithiothreitol (loss of activity with first-order kinetics) [Lipari 1996]; 1-deoxymannojirimycin (found in crystal structures of the active site) [Mulakala 2007]; kifunensine (found in crystal structures of the active site) [Mulakala 2007]
KM in Saccharomyces cerevisiae: 0.2 mM for Man9GlcNAc [Ziegler 1991]; 0.3 mM for (Man)9GlcNAc [Lipari 1994]; 0.3 mM for (Man)9GlcNAc (pH 6.5) [Lipari 1996]
Localisation in Saccharomyces cerevisiae: membrane (from microsomal membranes) [Ziegler 1991]; membrane [Jelinek-Kelly 1988]; endoplasmic reticulum [Romero 2000, Mulakala 2007, Mast 2006, Vallee 2000]; membrane (type II membrane protein) [Dole 1997]
Source tissue in Saccharomyces cerevisiae: cell culture [Ziegler 1991]; cell culture (catalytically active soluble domain, released from endogenous proteases) [Jelinek-Kelly 1988]
Post-translational modification in Saccharomyces cerevisiae: contains two disulfide bonds and one free thiol group, soluble catalytic domain, recombinant enzyme [Lipari 1996]; glycoprotein [Mast 2006]
Variants in Saccharomyces cerevisiae: D121A (putative EF hand Ca2+ binding loop, no effect on Ca2+ binding) [Lipari 1999]; D121A/E132V (putative EF hand Ca2+ binding loop, no effect on Ca2+ binding) [Lipari 1999]; D121N (putative EF hand Ca2+ binding loop, no effect on Ca2+ binding) [Lipari 1999]; D275N (no ability of Ca2+ binding) [Lipari 1999]; D86N (retains ability of Ca2+ binding, Km value 0.007 mM) [Lipari 1999]; E132Q (putative EF hand Ca2+ binding loop, no effect on Ca2+ binding) [Lipari 1999]; E132Q (retains ability of Ca2+ binding, Km value 0.3 mM) [Lipari 1999]; E132V (putative EF hand Ca2+ binding loop, no effect on Ca2+ binding) [Lipari 1999]; E279Q (no ability of Ca2+ binding) [Lipari 1999]; E438Q (no ability of Ca2+ binding) [Lipari 1999]; E503Q (retains ability of Ca2+ binding, but completely inactive) [Lipari 1999]; E526Q (retains ability of Ca2+ binding, Km value 4 mM) [Lipari 1999]; R273L (instead of Man8GlcNAc, substrate is transformed to Man5GlcNAc) [Romero 2000]; C340S (no mutant protein detectable) [Lipari 1996]; C385S (no mutant protein detectable) [Lipari 1996]; C468S (Km is 0.7 mM for (Man)9GlcNAc, same specificity as wild type) [Lipari 1996]; C471S (Km is 0.7 mM for (Man)9GlcNAc, same specificity as wild type) [Lipari 1996]; C485S (Km is 0.4 mM for (Man)9GlcNAc, same specificity as wild type) [Lipari 1996]
Subunits in Saccharomyces cerevisiae: dimer (1 * 44000 + 1 * 23000, reducing SDS-PAGE) [Ziegler 1991]
Molecular weight in Saccharomyces cerevisiae: 23000 Da (1 * 44000 + 1 * 23000, reducing SDS-PAGE) [Ziegler 1991]; 44000 Da (1 * 44000 + 1 * 23000, reducing SDS-PAGE) [Ziegler 1991]; 60000-68000 Da (gel filtration) [Ziegler 1991]; 75000 Da (gel filtration) [Jelinek-Kelly 1988]
pH optimum in Saccharomyces cerevisiae: 6.5 [Ziegler 1991]
pH range in Saccharomyces cerevisiae: 6-6.8 (activity falls rapid below and above) [Ziegler 1991]
Stability in Saccharomyces cerevisiae: presence of CHAPS necessary for maximum activity [Ziegler 1991]
Crystal structure in Saccharomyces cerevisiae: docking studies, twelve of the 38 possible conformers of beta-D-mannopyranosyl-1C4 optimally docked in subsite-1 of the active site [Mulakala 2007]; structure reaveals a (alphaalpha)7-barrel in which an N?glycan from one molecule extends into the barrel of an adjacent molecule, interacting with the essential acidic residues and calcium ion [Vallee 2000]
Cloning in Saccharomyces cerevisiae: expressed in Pichia pastoris [Mast 2006]; expression in Pichia pastoris as secreted glycoprotein, beginning at residue 34 [Vallee 2000]
Purification in Saccharomyces cerevisiae: to homogeneity, chromatography steps [Ziegler 1991, Jelinek-Kelly 1988]; recombinant enzyme [Lipari 1994]
Names used in Saccharomyces cerevisiae: Man9-alpha-mannosidase [Ziegler 1991]; alpha-(1-2)-mannosidase I [Mulakala 2007]; ERManI (glycoside hydrolase family 47 (GH47)) [Mulakala 2007]; alpha-mannosidase (Class 1 mannosidases, CAZy GH family 47) [Mast 2006]; ERManI [Mast 2006]; MNS1 [Vallee 2000]

Protein in Mus musculus: Man1a2 (P39098), Man1a1 (P45700) [Hosokawa 2007]; studied in [Avezov 2008]; Edem3 (Q2HXL6) [Hosokawa 2009]
Natural substrates and products in Mus musculus: alpha1-antitrypsin null + H2O -> ? + D-mannose [Hosokawa 2007]; generating the signal that targets misfolded glycoproteins for endoplasmic reticulum-associated protein degradation (ERAD) [Hosokawa 2007]
Substrates and products in Mus musculus: alpha1-antitrypsin null + H2O -> alpha-D-mannopyranosyl-(1,2)-alpha-D-mannopyranosyl-(1,2)-alpha-D-mannopyranosyl-(1,3)-[alpha-D-mannopyranosyl-(1,2)-alpha-D-mannopyranosyl-(1,3)-[alpha-D-mannopyranosyl-(1,2)-alpha-D-mannopyranosyl-(1,6)]-alpha-D-mannopyranosyl-(1,6)]-beta-D-mannopyranosyl-(1,4)-2-(acetylamino)-2-deoxy-beta-D-glucopyranosyl-(1,4)-2-(acetylamino)-2-deoxy-beta-D-glucopyranose + D-mannose [Hosokawa 2007]; alpha1-antitrypsin null + H2O -> alpha-D-mannopyranosyl-(1,2)-alpha-D-mannopyranosyl-(1,2)-alpha-D-mannopyranosyl-(1,3)-[alpha-D-mannopyranosyl-(1,3)-[alpha-D-mannopyranosyl-(1,2)-alpha-D-mannopyranosyl-(1,6)]-alpha-D-mannopyranosyl-(1,6)]-beta-D-mannopyranosyl-(1,4)-2-(acetylamino)-2-deoxy-beta-D-glucopyranosyl-(1,4)-2-(acetylamino)-2-deoxy-beta-D-glucopyranose + D-mannose [Hosokawa 2007]; alpha1-antitrypsin null + H2O -> alpha-D-mannopyranosyl-(1,2)-alpha-D-mannopyranosyl-(1,3)-[alpha-D-mannopyranosyl-(1,3)-[alpha-D-mannopyranosyl-(1,2)-alpha-D-mannopyranosyl-(1,6)]-alpha-D-mannopyranosyl-(1,6)]-beta-D-mannopyranosyl-(1,4)-2-(acetylamino)-2-deoxy-beta-D-glucopyranosyl-(1,4)-2-(acetylamino)-2-deoxy-beta-D-glucopyranose + D-mannose [Hosokawa 2007]; alpha1-antitrypsin null + H2O -> alpha-D-mannopyranosyl-(1,2)-alpha-D-mannopyranosyl-(1,3)-[alpha-D-mannopyranosyl-(1,3)-[alpha-D-mannopyranosyl-(1,6)]-alpha-D-mannopyranosyl-(1,6)]-beta-D-mannopyranosyl-(1,4)-2-(acetylamino)-2-deoxy-beta-D-glucopyranosyl-(1,4)-2-(acetylamino)-2-deoxy-beta-D-glucopyranose + D-mannose [Hosokawa 2007]; alpha1-antitrypsin null + H2O -> alpha-D-mannopyranosyl-(1,3)-[alpha-D-mannopyranosyl-(1,3)-[alpha-D-mannopyranosyl-(1,6)]-alpha-D-mannopyranosyl-(1,6)]-beta-D-mannopyranosyl-(1,4)-2-(acetylamino)-2-deoxy-beta-D-glucopyranosyl-(1,4)-2-(acetylamino)-2-deoxy-beta-D-glucopyranose + D-mannose (overexpression of each Golgi alpha1,2-mannosidase enhances alpha1-antitrypsin null degradation and trimming of its N-glycans to alpha-D-mannopyranosyl-(1,3)-[alpha-D-mannopyranosyl-(1,3)-[alpha-D-mannopyranosyl-(1,6)]-alpha-D-mannopyranosyl-(1,6)]-beta-D-mannopyranosyl-(1,4)-2-(acetylamino)-2-deoxy-beta-D-glucopyranosyl-(1,4)-2-(acetylamino)-2-deoxy-beta-D-glucopyranose) [Hosokawa 2007]; alpha-D-mannopyranosyl-(1,2)-alpha-D-mannopyranosyl-(1,2)-alpha-D-mannopyranosyl-(1,3)-[alpha-D-mannopyranosyl-(1,2)-alpha-D-mannopyranosyl-(1,3)-[alpha-D-mannopyranosyl-(1,2)-alpha-D-mannopyranosyl-(1,6)]-alpha-D-mannopyranosyl-(1,6)]-beta-D-mannopyranosyl-(1,4)-2-(acetylamino)-2-deoxy-beta-D-glucopyranosyl-(1,4)-2-(acetylamino)-2-deoxy-beta-D-glucopyranose + 2 H2O -> alpha-D-mannopyranosyl-(1,2)-alpha-D-mannopyranosyl-(1,3)-[alpha-D-mannopyranosyl-(1,3)-[alpha-D-mannopyranosyl-(1,2)-alpha-D-mannopyranosyl-(1,6)]-alpha-D-mannopyranosyl-(1,6)]-beta-D-mannopyranosyl-(1,4)-2-(acetylamino)-2-deoxy-beta-D-glucopyranosyl-(1,4)-2-(acetylamino)-2-deoxy-beta-D-glucopyranose + 2 D-mannose [Avezov 2008]
Substrates and products in Mus musculus: alpha-D-mannopyranosyl-(1,2)-alpha-D-mannopyranosyl-(1,2)-alpha-D-mannopyranosyl-(1,3)-[alpha-D-mannopyranosyl-(1,2)-alpha-D-mannopyranosyl-(1,3)-[alpha-D-mannopyranosyl-(1,2)-alpha-D-mannopyranosyl-(1,6)]-alpha-D-mannopyranosyl-(1,6)]-beta-D-mannopyranosyl-(1,4)-2-(acetylamino)-2-deoxy-beta-D-glucopyranosyl-(1,4)-2-(acetylamino)-2-deoxy-beta-D-glucopyranose + 3 H2O -> alpha-D-mannopyranosyl-(1,2)-alpha-D-mannopyranosyl-(1,3)-[alpha-D-mannopyranosyl-(1,3)-[alpha-D-mannopyranosyl-(1,6)]-alpha-D-mannopyranosyl-(1,6)]-beta-D-mannopyranosyl-(1,4)-2-(acetylamino)-2-deoxy-beta-D-glucopyranosyl-(1,4)-2-(acetylamino)-2-deoxy-beta-D-glucopyranose + 3 D-mannose [Avezov 2008]; alpha-D-mannopyranosyl-(1,2)-alpha-D-mannopyranosyl-(1,2)-alpha-D-mannopyranosyl-(1,3)-[alpha-D-mannopyranosyl-(1,2)-alpha-D-mannopyranosyl-(1,3)-[alpha-D-mannopyranosyl-(1,2)-alpha-D-mannopyranosyl-(1,6)]-alpha-D-mannopyranosyl-(1,6)]-beta-D-mannopyranosyl-(1,4)-2-(acetylamino)-2-deoxy-beta-D-glucopyranosyl-(1,4)-2-(acetylamino)-2-deoxy-beta-D-glucopyranose + 4 H2O -> alpha-D-mannopyranosyl-(1,3)-[alpha-D-mannopyranosyl-(1,3)-[alpha-D-mannopyranosyl-(1,6)]-alpha-D-mannopyranosyl-(1,6)]-beta-D-mannopyranosyl-(1,4)-2-(acetylamino)-2-deoxy-beta-D-glucopyranosyl-(1,4)-2-(acetylamino)-2-deoxy-beta-D-glucopyranose + 4 D-mannose [Avezov 2008]; alpha-D-mannopyranosyl-(1,2)-alpha-D-mannopyranosyl-(1,2)-alpha-D-mannopyranosyl-(1,3)-[alpha-D-mannopyranosyl-(1,2)-alpha-D-mannopyranosyl-(1,3)-[alpha-D-mannopyranosyl-(1,2)-alpha-D-mannopyranosyl-(1,6)]-alpha-D-mannopyranosyl-(1,6)]-beta-D-mannopyranosyl-(1,4)-2-(acetylamino)-2-deoxy-beta-D-glucopyranosyl-(1,4)-2-(acetylamino)-2-deoxy-beta-D-glucopyranose + H2O -> alpha-D-mannopyranosyl-(1,2)-alpha-D-mannopyranosyl-(1,2)-alpha-D-mannopyranosyl-(1,3)-[alpha-D-mannopyranosyl-(1,3)-[alpha-D-mannopyranosyl-(1,2)-alpha-D-mannopyranosyl-(1,6)]-alpha-D-mannopyranosyl-(1,6)]-beta-D-mannopyranosyl-(1,4)-2-(acetylamino)-2-deoxy-beta-D-glucopyranosyl-(1,4)-2-(acetylamino)-2-deoxy-beta-D-glucopyranose + D-mannose [Avezov 2008]; glycan residues of alpha1-antitrypsin NHK + H2O -> ? + D-mannose (substrate is a variant of alpha1-antitrypsin and substrate for ER-associated degradation of misfolded glycoproteins) [Hosokawa 2009]
Inhibitors (-) in Mus musculus: kifunensine (inhibits Golgi alpha1,2-mannosidase. Addition of kifunensine completely inhibits mannose trimming from alpha1-antitrypsin null (Hong Kong) in mock transfected cells. Kifunensine inhibits alpha1-antitrypsin null (Hong Kong)degradation in cells co-transfected with the Golgi mannosidases; inhibits Golgi alpha1,2-mannosidase. Addition of kifunensine completely inhibits mannose trimming from alpha1-antitrypsin null (Hong Kong) in mock transfected cells. Kifunensine inhibits alpha1-antitrypsin null (Hong Kong)degradation in cells co-transfected with the Golgi mannosidases) [Hosokawa 2007]; deoxymannojirimycin (degradation is inhibited by the the mannosidase inhibitor) [Avezov 2008]; kifunensine (degradation is inhibited by the the mannosidase inhibitor) [Avezov 2008]; shift in migration is due to mannose trimming. Effects are not observed with the class II mannosidase inhibitor swainsonine [Avezov 2008]; N-carbobenzoxyl-leucinyl-leucinyl-leucinal (degradation is inhibited by the proteasomal inhibitor) [Avezov 2008]
Function in Mus musculus: physiological function (presence of the lectin hOS-9 enhances ER-associated degradation (ERAD) of misfolded glycoproteins, the enhancement depends on the N-glycan structures of the substrate. N-glycans lacking the terminal mannose from the C branch are recognized by hOS-9 and targeted for degradation) [Hosokawa 2009]
Localisation in Mus musculus: Golgi apparatus [Hosokawa 2007]; endoplasmic reticulum [Avezov 2008, Hosokawa 2009]
Variants in Mus musculus: knockdown experiments show that ERManI is indeed involved in mannose trimming to Man6-5 leading to endoplasmic reticulum-associated degradation [Avezov 2008]
Cloning in Mus musculus: overexpressed in HEK-293 cells [Hosokawa 2007]
Names used in Mus musculus: Golgi alpha1,2-mannosidase IA (generating the signal that targets misfolded glycoproteins for endoplasmic reticulum-associated protein degradation (ERAD)) [Hosokawa 2007]; Golgi alpha1,2-mannosidase IB (generating the signal that targets misfolded glycoproteins for endoplasmic reticulum-associated protein degradation (ERAD)) [Hosokawa 2007]; ER mannosidase I [Avezov 2008]; ERManI [Avezov 2008]; EDEM3 [Hosokawa 2009]

Protein in Sporothrix schenckii: studied in [Mora-Montes 2010]
Substrates and products in Sporothrix schenckii: 4-methylumbelliferyl alpha-D-mannopyranoside + H2O -> 4-methylumbelliferone + alpha-D-mannopyranoside [Mora-Montes 2010]; 4-nitrophenyl alpha-D-mannopyranoside + H2O -> 4-nitrophenol + alpha-D-mannopyranoside [Mora-Montes 2010]; Manalpha(1->2)Manalpha(1->2)Manalpha(1->3)[Manalpha(1->2)Manalpha(1->6)[Manalpha(1->2)Manalpha(1->3)]Manalpha(1->6)]Manbeta(1->4)GlcNAcbeta(1->4)GlcNAcbeta-2-pyridylamine + H2O -> Manalpha(1->2)Manalpha(1->3)[Manalpha(1->2)Manalpha(1->6)[Manalpha(1->2)Manalpha(1->3)]Manalpha(1->6)]Manbeta(1->4)GlcNAcbeta(1->4)GlcNAcbeta-2-pyridylamine + D-mannose [Mora-Montes 2010]; Manalpha(1->3)[Manalpha(1->6)[Manalpha(1->2)Manalpha(1->3)]Manalpha(1->6)]Manbeta(1->4)GlcNAcbeta(1->4)GlcNAcbeta-Asn + H2O -> Manalpha(1->3)[Manalpha(1->6)[Manalpha(1->3)]Manalpha(1->6)]Manbeta(1->4)GlcNAcbeta(1->4)GlcNAcbeta + D-mannose [Mora-Montes 2010]
Metals and ions in Sporothrix schenckii: the enzyme activity os not sensitive to the presence of Ca2+, Mg2+ and Mn2+ at concentrations up to 3 mM [Mora-Montes 2010]
Inhibitors (-) in Sporothrix schenckii: 1-deoxymannojirimycin (the enzyme is inhibited preferentially by 1-deoxymannojirimycin) [Mora-Montes 2010]; Co2+ (50% reduction in alpha-mannosidase activity is observed after addition of 3 mM CoCl2) [Mora-Montes 2010]; not affected by EDTA [Mora-Montes 2010]; swainsonine [Mora-Montes 2010]; Zn2+ (50% reduction in alpha-mannosidase activity is observed after addition of 3 mM ZnCl2) [Mora-Montes 2010]
IC50 in Sporothrix schenckii: 0.12 mM for 1-deoxymannojirimycin (at pH 7.0 in 50 mM MES-Tris buffer and at 37°C) [Mora-Montes 2010]; 0.56 mM for swainsonine (at pH 7.0 in 50 mM MES-Tris buffer and at 37°C) [Mora-Montes 2010]
KM in Sporothrix schenckii: 0.04 mM for 4-methylumbelliferyl alpha-D-mannopyranoside (at pH 7.0 in 50 mM MES-Tris buffer and at 37°C) [Mora-Montes 2010]
Localisation in Sporothrix schenckii: endoplasmic reticulum (with the catalytic domain within the lumen of this compartment) [Mora-Montes 2010]
Subunits in Sporothrix schenckii: x * 75000, SDS-PAGE [Mora-Montes 2010]
Molecular weight in Sporothrix schenckii: 75000 Da (x * 75000, SDS-PAGE) [Mora-Montes 2010]
Purification in Sporothrix schenckii: DEAE Bio-Gel A column chromatography [Mora-Montes 2010]
Names used in Sporothrix schenckii: endoplasmic reticulum alpha1,2-mannosidase [Mora-Montes 2010]

Protein in Arabidopsis thaliana: MNS3 (Q93Y37) (MNS3 (Q93Y37): isoform MNS3) [Liebminger 2009]
Substrates and products in Arabidopsis thaliana: Manalpha(1-2)Manalpha(1-2)Manalpha(1-3)[Manalpha(1-2)Manalpha(1-3)[Manalpha(1-2)Manalpha(1-6)]Manalpha(1-6)]Manbeta(1-4)GlcNACbeta(1-4)GlcNAc + H2O -> Manalpha(1-2)Manalpha(1-2)Manalpha(1-3)[Manalpha(1-2)Manalpha(1-6)[Manalpha(1-3)]Manalpha(1-6)]Manbeta(1-4)GlcNAcbeta(1-4)GlcNAc + D-mannose [Liebminger 2009]; methyl 2-O-alpha-D-mannopyranosyl-alpha-D-mannopyranoside -> ? + D-mannose [Liebminger 2009]; [alpha-D-Man-(1->2)-alpha-D-Man-(1->2)-alpha-D-Man-(1->3)-[alpha-D-Man-(1->2)-alpha-D-Man-(1->3)-[alpha-D-Man-(1->2)-alpha-D-Man-(1->6)]-alpha-D-Man-(1->6)]-beta-D-Man-(1->4)-beta-D-GlcNAc-(1->4)-alpha-D-GlcNAc]-N-Asn-[protein] + H2O -> [alpha-D-Man-(1->2)-alpha-D-Man-(1->2)-alpha-D-Man-(1->3)-[alpha-D-Man-(1->3)-[alpha-D-Man-(1->2)-alpha-D-Man-(1->6)]-alpha-D-Man-(1->6)]-beta-D-Man-(1->4)-beta-D-GlcNAc-(1->4)-alpha-D-GlcNAc]-N-Asn-[protein] + D-mannopyranose [Liebminger 2009]
Inhibitors (-) in Arabidopsis thaliana: 1-deoxymannojirimycin [Liebminger 2009]; EDTA [Liebminger 2009]; kifunensine [Liebminger 2009]; not inhibitory: swainsonine [Liebminger 2009]
IC50 in Arabidopsis thaliana: 0.0003 mM for kifunensine (pH 6.0, 37°C, substrate methyl 2-O-alpha-D-mannopyranosyl-alpha-D-mannopyranoside) [Liebminger 2009]; 0.035 mM for 1-deoxymannojirimycin (pH 6.0, 37°C, substrate methyl 2-O-alpha-D-mannopyranosyl-alpha-D-mannopyranoside) [Liebminger 2009]
Function in Arabidopsis thaliana: physiological function (in the MNS3 single mutant, formation of aberrant N-glycans is observed. A triple mutant lacking mannosidases MNS1, MNS2, both EC 3.2.1.209, and MNS3 reveals the almost exclusive presence of Man9GlcNAc2 glycans. The MNS triple mutants display short, radially swollen roots and altered cell walls. Pharmacological inhibition of class I alpha-mannosidases in wild-type seedlings results in a similar root phenotype) [Liebminger 2009]; physiological function (mutation results in the formation of aberrant N-glycans in the Mns3 single mutant. In the Mns1/Mns2/Mns3 triple mutant, Man(9)GlcNAc(2) glycans are almost exclusively present. The Mns triple mutants display short, radially swollen roots and altered cell walls) [Liebminger 2009]
Localisation in Arabidopsis thaliana: endoplasmic reticulum [Liebminger 2009]; Golgi apparatus (isoform MNS3 probably resides in the cis-Golgi. the C-terminal region of MNS3 is sufficient for proper subcellular targeting) [Liebminger 2009]
Cloning in Arabidopsis thaliana: expressed in Nicotiana benthamiana leaf epidermal cells [Liebminger 2009]
Names used in Arabidopsis thaliana: MNS3 [Liebminger 2009]

Protein in Gallus gallus: studied in [Hamagashira 1996]
Substrates and products in Gallus gallus: alpha-D-Man-(1->2)-alpha-D-Man-(1->2)-alpha-D-Man-(1->3)-[alpha-D-Man-(1->2)-alpha-D-Man-(1->3)-[alpha-D-Man-(1->2)-alpha-D-Man-(1->6)]-alpha-D-Man-(1->6)]-alpha-D-Man-(1->4)-beta-D-GlcNAc-(1->4)-beta-D-GlcNAc-2-pyridylamine + 3 H2O -> alpha-D-Man-(1->3)-[alpha-D-Man-(1->3)-[alpha-D-Man-(1->2)-alpha-D-Man-(1->6)]-alpha-D-Man-(1->6)]-alpha-D-Man-(1->4)-beta-D-GlcNAc-(1->4)-beta-D-GlcNAc-2-pyridylamine + 3 D-mannopyranose [Hamagashira 1996]; no hydrolysis of alpha1,3-linkages [Hamagashira 1996]; no hydrolysis of alpha1,6-linkages [Hamagashira 1996]
Inhibitors (-) in Gallus gallus: 1-deoxymannojirimycin [Hamagashira 1996]; EDTA (complete inactivation at 1.7 mM, Ca2+ restores) [Hamagashira 1996]; no inhibition by swainsonine [Hamagashira 1996]
Specific activity in Gallus gallus: 4000 µmol/min/mg (37°C, pH 7.0) [Hamagashira 1996]
Source tissue in Gallus gallus: oviduct [Hamagashira 1996]
Subunits in Gallus gallus: monomer (1 * 42000, SDS-PAGE) [Hamagashira 1996]
Molecular weight in Gallus gallus: 42000 Da (1 * 42000, SDS-PAGE) [Hamagashira 1996]; 50000 Da (gel filtration) [Hamagashira 1996]
pH optimum in Gallus gallus: 6.5 [Hamagashira 1996]

Protein in Aspergillus oryzae: two isoforms of enzyme [Yoshida 2001]
Substrates and products in Aspergillus oryzae: pyridylaminated Man9GlcNAc2 + H2O -> pyridylaminated Man8GlcNAc2 + D-mannose (product: product is pyridylamino derivative of (Man)8(GlcNAc)2) [Yoshida 2001]
Metals and ions in Aspergillus oryzae: Ca2+ (activation) [Yoshida 2001]
Inhibitors (-) in Aspergillus oryzae: kifunensine (50% inhibition at 0.0001 mM) [Yoshida 2001]
Localisation in Aspergillus oryzae: microsome [Yoshida 2001]
pH optimum in Aspergillus oryzae: 7 [Yoshida 2001]

Protein in Sus scrofa: studied in [Bieberich E.;Treml K.;Volker C.;Rolfs A.;Kalz-Fuller B.;Bause E 1997]
Localisation in Sus scrofa: endoplasmic reticulum [Bieberich E.;Treml K.;Volker C.;Rolfs A.;Kalz-Fuller B.;Bause E 1997]
Post-translational modification in Sus scrofa: glycoprotein (not glycosilated) [Bieberich E.;Treml K.;Volker C.;Rolfs A.;Kalz-Fuller B.;Bause E 1997]
Variants in Sus scrofa: deletion of N-terminal 174 amino acids, marginal effects on catalytic properties [Bieberich E.;Treml K.;Volker C.;Rolfs A.;Kalz-Fuller B.;Bause E 1997]
Subunits in Sus scrofa: x * 73000, deduced from gene sequence, type-II transmembrane protein [Bieberich E.;Treml K.;Volker C.;Rolfs A.;Kalz-Fuller B.;Bause E 1997]
Molecular weight in Sus scrofa: 73000 Da (x * 73000, deduced from gene sequence, type-II transmembrane protein) [Bieberich E.;Treml K.;Volker C.;Rolfs A.;Kalz-Fuller B.;Bause E 1997]

Protein in Sporothrix schenckii EH206: studied in [Mora-Montes 2010]
Substrates and products in Sporothrix schenckii EH206: 4-methylumbelliferyl alpha-D-mannopyranoside + H2O -> 4-methylumbelliferone + alpha-D-mannopyranoside [Mora-Montes 2010]; 4-nitrophenyl alpha-D-mannopyranoside + H2O -> 4-nitrophenol + alpha-D-mannopyranoside [Mora-Montes 2010]; Manalpha(1->2)Manalpha(1->2)Manalpha(1->3)[Manalpha(1->2)Manalpha(1->6)[Manalpha(1->2)Manalpha(1->3)]Manalpha(1->6)]Manbeta(1->4)GlcNAcbeta(1->4)GlcNAcbeta-2-pyridylamine + H2O -> Manalpha(1->2)Manalpha(1->3)[Manalpha(1->2)Manalpha(1->6)[Manalpha(1->2)Manalpha(1->3)]Manalpha(1->6)]Manbeta(1->4)GlcNAcbeta(1->4)GlcNAcbeta-2-pyridylamine + D-mannose [Mora-Montes 2010]; Manalpha(1->3)[Manalpha(1->6)[Manalpha(1->2)Manalpha(1->3)]Manalpha(1->6)]Manbeta(1->4)GlcNAcbeta(1->4)GlcNAcbeta-Asn + H2O -> Manalpha(1->3)[Manalpha(1->6)[Manalpha(1->3)]Manalpha(1->6)]Manbeta(1->4)GlcNAcbeta(1->4)GlcNAcbeta + D-mannose [Mora-Montes 2010]

Protein in Candida albicans ATCC 26555: MNS1 (Q8J0Q0) (strain ATCC26555, CAI4, SC5314, NGY152, HMY5, HMY6) [Mora-Montes 2008c]
Natural substrates and products in Candida albicans ATCC 26555: Manalpha(1-2)Manalpha(1-2)Manalpha(1-3)[Manalpha(1-2)Manalpha(1-6)[Manalpha(1-3)]Manalpha(1-6)]Manbeta(1-4)GlcNAcbeta(1-4)GlcNAc + H2O -> Manalpha(1-2)Manalpha(1-2)Manalpha(1-3)[Manalpha(1-6)[Manalpha(1-3)]Manalpha(1-6)]Manbeta(1-4)GlcNAcbeta(1-4)GlcNAc + D-mannose (cytosolic isoform E-I) [Mora-Montes 2008c]
Substrates and products in Candida albicans ATCC 26555: 4-methylumbelliferyl-alpha-D-mannopyranoside + H2O -> 4-methylumbelliferone + alpha-D-mannose [Mora-Montes 2008c]; cytosolic isoform E-I trims free Man8GlcNac2 isomer B into Man7GlcNac2 isomer B [Mora-Montes 2008c]

Protein in Saccharomyces cerevisiae ATCC 204508: MNS1 (P32906) [Vallee 2000]

References:
[Ziegler 1991] Ziegler, F.D.; Trimble, R.B. Glycoprotein biosynthesis in yeast: purification and characterization of the endoplasmatic reticulum Man9 processing alpha-mannosidase (1991), Glycobiology, 1, 605-614.
[Jelinek-Kelly 1988] Jelinek-Kelly, S.; Herscovics, A. Glycoprotein biosynthesis in Saccharomyces cerevisiae. Purification of the alpha-mannosidase which removes one specific mannose residue from Man9GlcNAc (1988), J. Biol. Chem., 263, 14757-14763.
[Lipari 1994] Lipari, F.; Herscovics, A. Production, purification and characterization of recombinant yeast processing alpha 1,2-mannosidase (1994), Glycobiology, 4, 697-702.
[Lipari 1999] Lipari, F.; Herscovics, A. Calcium Binding to the Class I alpha-1,2-mannosidase from Saccharomyces cerevisiae occurs outside the EF hand motif (1999), Biochemistry, 38, 1111-1118.
[Romero 2000] Romero, P.A.; Vallee, F.; Howell, P.L.; Herscovics, A. Mutation of Arg273 to Leu alters the specificity of the yeast N-glycan processing class I alpha-1,2-mannosidase (2000), J. Biol. Chem., 275, 11071-11074.
[Lipari 1996] Lipari, F.; Herscovics, A. Role of the cysteine residues in the alpha-1,2-mannosidase involved in N-glycan biosynthesis in Saccharomyces cerevisiae. The conserved Cys340 and Cys385 residues form an essential disulfide bond (1996), J. Biol. Chem., 271, 27615-27622.
[Lobsanov 2002] Lobsanov, Y.D.; Vallee, F.; Imberty, A.; Yoshida, T.; Yip, P.; Herscovics, A.; Howell, P.L. Structure of Penicillium citrinum alpha-1,2-mannosidase reveals the basis for differences in specificity of the endoplasmic reticulum and golgi class I enzymes (2002), J. Biol. Chem., 277, 5620-5630.
[Hamagashira 1996] Hamagashira, N.; Oku, H.; Mega, T.; Hase, S. Purification and characterization of hen oviduct alpha 1,2-mannosidase (1996), J. Biochem., 119, 998-1003.
[Yoshida 2001] Yoshida, T.; Kato, Y.; Asada, Y.; Nakajima, T. Filamentous fungus Aspergillus oryzae has two types of alpha-1,2-mannosidases, one of which is a microsomal enzyme that removes a single mannose residue from Man9GlcNAc2 (2001), Glycoconj. J., 17, 745-748.
[Dole 1997] Dole, K.; Lipari, F.; Herscovics, A.; Howell, P.L. Crystallization and preliminary X-ray analysis of the class 1 alpha 1,2-mannosidase from Saccharomyces cerevisiae (1997), J. Struct. Biol., 120, 69-72.
[Bieberich E.;Treml K.;Volker C.;Rolfs A.;Kalz-Fuller B.;Bause E 1997] Bieberich E.;Treml K.;Volker C.;Rolfs A.;Kalz-Fuller B.;Bause E Man9-mannosidase from pig liver is a type-II membrane protein that resides in the endoplasmic reticulum. cDNA cloning and expression of the enzyme in COS 1 cells (1997), Eur. J. Biochem., 246, 681-689.
[Hosokawa 2007] Hosokawa, N.; You, Z.; Tremblay, L.O.; Nagata, K.; Herscovics, A. Stimulation of ERAD of misfolded null Hong Kong alpha1-antitrypsin by Golgi alpha1,2-mannosidases (2007), Biochem. Biophys. Res. Commun., 362, 626-632.
[Mulakala 2007] Mulakala, C.; Nerinckx, W.; Reilly, P.J. The fate of beta-D-mannopyranose after its formation by endoplasmic reticulum alpha-(1-->2)-mannosidase I catalysis (2007), Carbohydr. Res., 342, 163-169.
[Mast 2006] Mast, S.W.; Moremen, K.W. Family 47 alpha-mannosidases in N-glycan processing (2006), Methods Enzymol., 415, 31-46.
[Avezov 2008] Avezov, E.; Frenkel, Z.; Ehrlich, M.; Herscovics, A.; Lederkremer, G.Z. Endoplasmic reticulum (ER) mannosidase I is compartmentalized and required for N-glycan trimming to Man5-6GlcNAc2 in glycoprotein ER-associated degradation (2008), Mol. Biol. Cell, 19, 216-225.
[Mora-Montes 2008c] Mora-Montes, H.M.; Bader, O.; Lopez-Romero, E.; Zinker, S.; Ponce-Noyola, P.; Hube, B.; Gow, N.A.; Flores-Carreon, A. Kex2 protease converts the endoplasmic reticulum alpha1,2-mannosidase of Candida albicans into a soluble cytosolic form (2008), Microbiology, 154, 3782-3794.
[Mora-Montes 2010] Mora-Montes, H.M.; Robledo-Ortiz, C.I.; Gonzalez-Sanchez, L.C.; Lopez-Esparza, A.; Lopez-Romero, E.; Flores-Carreon, A. Purification and biochemical characterisation of endoplasmic reticulum alpha1,2-mannosidase from Sporothrix schenckii (2010), Mem. Inst. Oswaldo Cruz, 105, 79-85.
[Liebminger 2009] Liebminger, E.; Huettner, S.; Vavra, U.; Fischl, R.; Schoberer, J.; Grass, J.; Blaukopf, C.; Seifert, G.J.; Altmann, F.; Mach, L.; Strasser, R. Class I alpha-mannosidases are required for N-glycan processing and root development in Arabidopsis thaliana (2009), Plant Cell, 21, 3850-3867 .
[Vallee 2000] Vallee, F.; Lipari, F.; Yip, P.; Sleno, B.; Herscovics, A.; Howell, P.L. Crystal structure of a class I alpha1,2-mannosidase involved in N-glycan processing and endoplasmic reticulum quality control (2000), EMBO J., 19, 581-588 .
[Hosokawa 2009] Hosokawa, N.; Kamiya, Y.; Kamiya, D.; Kato, K.; Nagata, K. Human OS-9, a lectin required for glycoprotein ERAD, recognizes mannose-trimmed N-glycans (2009), J. Biol. Chem., 284, 17061-17068 .